Left side:
- 1-O-octadecyl-sn-glycero-3-phosphocholine: CHEBI:75216; formula C26H56NO6P, charge 0; SMILES CCCCCCCCCCCCCCCCCCOC[C@@H](O)COP(=O)([O-])OCC[N+](C)(C)C
- hexadecanoyl-CoA [palmitoyl-CoA(4−)]: CHEBI:57379; formula C37H62N7O17P3S, charge -4; SMILES CCCCCCCCCCCCCCCC(=O)SCCNC(=O)CCNC(=O)[C@H](O)C(C)(C)COP(=O)([O-])OP(=O)([O-])OC[C@H]1O[C@@H](n2cnc3c(N)ncnc32)[C@H](O)[C@@H]1OP(=O)([O-])[O-]
Right side:
- 1-O-octadecyl-2-hexadecanoyl-sn-glycero-3-phosphocholine [1-O-octadecyl-2-palmitoyl-sn-glycero-3-phosphocholine]: CHEBI:75290; formula C42H86NO7P, charge 0; SMILES CCCCCCCCCCCCCCCCCCOC[C@H](COP(=O)([O-])OCC[N+](C)(C)C)OC(=O)CCCCCCCCCCCCCCC
- CoA [coenzyme A(4−)]: CHEBI:57287; formula C21H32N7O16P3S, charge -4; SMILES CC(C)(COP(=O)([O-])OP(=O)([O-])OC[C@H]1O[C@@H](n2cnc3c(N)ncnc32)[C@H](O)[C@@H]1OP(=O)([O-])[O-])[C@@H](O)C(=O)NCCC(=O)NCCS
Reaction SMILES (left to right): CCCCCCCCCCCCCCCCCCOC[C@@H](O)COP(=O)([O-])OCC[N+](C)(C)C.CCCCCCCCCCCCCCCC(=O)SCCNC(=O)CCNC(=O)[C@H](O)C(C)(C)COP(=O)([O-])OP(=O)([O-])OC[C@H]1O[C@@H](N2C=NC3=C2N=CN=C3N)[C@H](O)[C@@H]1OP(=O)([O-])[O-]>>CCCCCCCCCCCCCCCCCCOC[C@H](COP(=O)([O-])OCC[N+](C)(C)C)OC(=O)CCCCCCCCCCCCCCC.CC(C)(COP(=O)([O-])OP(=O)([O-])OC[C@H]1O[C@@H](N2C=NC3=C2N=CN=C3N)[C@H](O)[C@@H]1OP(=O)([O-])[O-])[C@@H](O)C(=O)NCCC(=O)NCCS
Status: approved, chemically balanced.

Enzymes curated in Swiss-Prot (4 proteins, 4 organisms):
- Mus musculus (Mouse): Lpcat1, Lysophosphatidylcholine acyltransferase 1 (Q3TFD2; physiological direction left-to-right; experimental; PMID:16704971)
- Danio rerio (Zebrafish) (Brachydanio rerio): lpcat1, Lysophosphatidylcholine acyltransferase 1 (Q1LWG4; physiological direction left-to-right; by similarity)
- Homo sapiens (Human): LPCAT1, Lysophosphatidylcholine acyltransferase 1 (Q8NF37; physiological direction left-to-right; by similarity)
- Rattus norvegicus (Rat): Lpcat1, Lysophosphatidylcholine acyltransferase 1 (Q1HAQ0; physiological direction left-to-right; by similarity)

Literature: PMID:16704971

These participants make up RHEA:37839: 1-O-octadecyl-sn-glycero-3-phosphocholine + hexadecanoyl-CoA = 1-O-octadecyl-2-hexadecanoyl-sn-glycero-3-phosphocholine + CoA
Gene Ontology function: GO:0047191 1-alkylglycerophosphocholine O-acyltransferase activity
Specific form of: a 1-O-alkyl-sn-glycero-3-phosphocholine + an acyl-CoA = a 1-O-alkyl-2-acyl-sn-glycero-3-phosphocholine + CoA (RHEA:23992)
